MNXR195818: R05246

Reaction: 4-Hydroxymuconic semialdehyde (MNXM1368988) + H(+) (MNXM1) = hydroquinone (MNXM376) + O2 (MNXM735438)
Mass and charge balanced.
Compounds:
- 4-Hydroxymuconic semialdehyde (MNXM1368988; seedM:cpd04007), C6H5O4, charge -1, SMILES O=C([O-])/C=C\C(=O)C=CO
- H(+) (MNXM1; mnx:PROTON), H, charge 1, SMILES [H+]
- hydroquinone (MNXM376; chebi:17594), C6H6O2, charge 0, SMILES OC1=CC=C(O)C=C1
- O2 (MNXM735438; chebi:15379), O2, charge 0, SMILES O=O
EC numbers: 1.13.11.-; 1.13.11.66 (hydroquinone 1,2-dioxygenase)

The same reaction in each source database:
- ModelSEED rxn03560 (R05246): O2 + Quinol = H+ + 4-Hydroxymuconic semialdehyde
